Organism: Homo sapiens
Source: UniProt family, family

Members (7):
1. ELOVL1, ELOVL2, ELOVL3, ELOVL4, ELOVL5, ELOVL6, ELOVL7

Category: ELO